MNXR201460: reaction in the MetaNetX namespace

Reaction: glyoxal + CO2 + a 2'-deoxyguanosine in double-stranded DNA + succinate = 2-oxoglutarate + a 1,N(2)-etheno-2'-deoxyguanosine in double-stranded DNA + O2 + H2O
Not balanced or not checked.
Compounds:
- glyoxal (MNXM11726; chebi:34779), C2H2O2, charge 0, SMILES O=CC=O
- CO2 (MNXM13; chebi:16526), CO2, charge 0, SMILES O=C=O
- a 2'-deoxyguanosine in double-stranded DNA (MNXM1563327; rheaG:17912)
- succinate (MNXM25; chebi:30031), C4H4O4, charge -2, SMILES O=C([O-])CCC(=O)[O-]
- 2-oxoglutarate (MNXM1368744; chebi:16810), C5H4O5, charge -2, SMILES O=C([O-])CCC(=O)C(=O)[O-]
- a 1,N(2)-etheno-2'-deoxyguanosine in double-stranded DNA (MNXM1563325; rheaG:17910)
- O2 (MNXM735438; chebi:15379), O2, charge 0, SMILES O=O
- H2O (WATER; mnx:WATER), H2O, charge 0, SMILES [H]O[H]

The same reaction in each source database:
- Rhea 70487: a 1,N(2)-etheno-2'-deoxyguanosine in double-stranded DNA + 2-oxoglutarate + O2 + H2O = a 2'-deoxyguanosine in double-stranded DNA + glyoxal + succinate + CO2
